Organism: Homo sapiens
Source: CollecTRI2
Regulator class: other regulator or complex
Content: signed links from curated resources and from text mining of abstracts (ExTRI2); counts in brackets are statements of an increase or a decrease

Activated targets (2):
- HMGCR (3-hydroxy-3-methylglutaryl-CoA reductase): SIGNOR (2 up, 0 down); PMID 36702290
- HMGCS1 (3-hydroxy-3-methylglutaryl-CoA synthase 1): SIGNOR (2 up, 0 down); PMID 36702290

Regulator: P4HA1 (prolyl 4-hydroxylase subunit alpha 1)
